MAP kinase kinase PBS2 (PBS2, UniProt P08018)

Organism: Saccharomyces cerevisiae S288C
Cofactors: Phosphate
EC: 2.7.12.2

Function
Kinase involved in a signal transduction pathway that is activated by changes in the osmolarity of the extracellular environment. Seems to phosphorylate HOG1 on a tyrosine residue.

Regulation
Serine/threonine-protein kinase SSK22 activates (+) MAP kinase kinase PBS2
Phosphorylated MAP kinase kinase kinase SSK2 activates (+) MAP kinase kinase PBS2
Serine/threonine-protein kinase STE11 activates (+) MAP kinase kinase PBS2
MAP kinase kinase PBS2 activates (+) Mitogen-activated protein kinase HOG1